Relations of Homo sapiens GBE1 in Comparative Toxicogenomics Database, through Pathway Commons
Gene-to-gene relations here were derived automatically, often by joining two papers through a shared chemical. They need not mean that one gene acts on the other.

GBE1 has its expression controlled by NOG [PMID 27188386].
GBE1 is affected by (-)-epigallocatechin 3-gallate [PMID 22079256]; 17beta-estradiol [PMID 19484750, 20823114, 21632981]; 2,2',4,4'-Tetrabromodiphenyl ether [PMID 31675489]; 2,4-dibromophenyl 2,4,6-tribromophenyl ether [PMID 31675489]; Aflatoxin B2 alpha [PMID 30157460]; Bisphenol B [PMID 34186270]; Copper [PMID 20971185]; Lactic Acid [PMID 30851411]; N-methyl-4-phenylpyridinium [PMID 24810058]; Resveratrol [PMID 23557933]; Tungsten carbide [PMID 18078969]; acrolein [PMID 32699268]; afimoxifene [PMID 16849584]; aflatoxin B1 [PMID 27153756]; aflatoxin M1 [PMID 30928695]; all-trans-retinoic acid [PMID 33167477]; alpha-pinene [PMID 32699268]; aristolochic acid A [PMID 33212167]; belinostat [PMID 27188386]; benzo[a]pyrene [PMID 22316170, 27901495]; benzo[e]pyrene [PMID 30157460]; bisphenol A [PMID 30903817, 31601247, 31675489, 34186270, 37567409]; bisphenol F [PMID 34186270]; bucladesine [PMID 20823114]; butanal [PMID 26079696].
GBE1 is affected by cadmium atom [PMID 35301059]; cadmium dichloride [PMID 25596134]; cadmium sulfate [PMID 12064557, 14676411]; chloroacetaldehyde [PMID 25596134]; choline [PMID 17616785]; cidofovir anhydrous [PMID 25596134]; cisplatin [PMID 25596134, 27392435, 27594783]; cobalt atom [PMID 18078969]; cobalt dichloride [PMID 15094311, 19376846, 22202117, 24386269]; copper(II) sulfate [PMID 19549813]; cyclosporin A [PMID 19770486, 20106945, 25562108, 25596134]; decabromodiphenyl ether [PMID 31675489]; desferrioxamine B [PMID 15094311]; dexamethasone [PMID 25047013]; dicrotophos [PMID 28302478]; dioxygen [PMID 15094311, 20880076, 24236059, 25596134]; dorsomorphin [PMID 27188386]; doxorubicin [PMID 29803840]; entinostat [PMID 27188386]; ethanol [PMID 23378141]; ethylparaben [PMID 37690743]; fenofibrate [PMID 25596134]; folic acid [PMID 23378141]; ibuprofen [PMID 25596134]; isotretinoin [PMID 20436886].
GBE1 is affected by ivermectin [PMID 32959892]; manganese(II) chloride [PMID 27913844]; medroxyprogesterone acetate [PMID 20823114]; methapyrilene [PMID 30157460]; nickel dichloride [PMID 15094311]; ozone [PMID 32699268]; pentanal [PMID 26079696]; perfluorooctanoic acid [PMID 36326898]; phenobarbital [PMID 19159669, 23091169]; phenylmercury acetate [PMID 26272509, 27188386]; potassium chromate [PMID 22079256]; quercetin [PMID 19729006]; thimerosal [PMID 27188386]; valproic acid [PMID 23179753, 25979313, 27188386]; volatile organic compound [PMID 32699268]; vorinostat [PMID 27188386]; zinc dichloride [PMID 22202117].